Caption: The cAMP-PKA-CREB-1 pathway in TF-1 cells. Forskolin treatment enhanced intracellular cAMP levels by directly activating membrane-bound AC. This resulted in activation of the PKA catalytic C subunits, which diffuse into the nucleus. Once inside, they phosphorylated CREB-1 activator isoforms. Activated CREB-1 binds to CREs in the HIV-1 and CXCR4 promoter/5′ UTRs, thereby increasing transcription. This may have resulted in increased surface levels of CXCR4 and an increase in HIV-1 susceptibility.
Paper: cAMP Signaling Enhances HIV-1 Long Terminal Repeat (LTR)-directed Transcription and Viral Replication in Bone Marrow Progenitor Cells. Anupam Banerjee, et al. Clin Med Insights Pathol. 2017;10:1179555717694535. PMC5398651, F6
Pathway figure: The cAMP-PKA-CREB-1 pathway in TF-1 cells
